Benzethonium chloride (cpd19119) in ModelSEED biochemistry

formula C27H42ClNO2, charge 0; SMILES CC(C)(C)CC(C)(C)c1ccc(OCCOCC[N+](C)(C)Cc2ccccc2)cc1.[Cl-]; InChIKey UREZNYTWGJKWBI-UHFFFAOYSA-M

KEGG C12539

Formed in:
- Benzethonium chloride [inside] <=> Benzethonium chloride [outside] (rxn39193)